Automatic matches of the figure's words to Homo sapiens gene names (unchecked): ANO10, PARL, BRAF, ETFDH, DHODH, LDLR, FXN, PDZD8, MFN1, MFN2, HMGCR, MPV17, POLG, SUCLA2
Automatic matches of the figure's words to Mus musculus gene names (unchecked): Ano10, gs, Gs, Parl, Braf, Etfdh, Dhodh, Ldlr, Fxn, Pdzd8, Mfn1, Mfn2, Hmgcr, Mpv17, Polg, Sucla2, mn

Caption: Causes of secondary CoQ deficiency. Mechanisms proposed to trigger the secondary variant are grouped in several categories (G1 to G6) indicated in different colors. The synthesis of CoQ can be reduced by defects in proteins implicated directly or indirectly in the assembly and proper respiratory machinery functioning (G1 (blue) and G3 (red)). In orange (G2) are the essential proteins for the maintenance of intact mtDNA. Point mutations in mitochondrial aminoacyl-tRNA synthetases are also associated with low CoQ levels. The stability of Q-synthome depends on ER-mitochondrial contact sites (ERMES) and the cholesterol synthesis pathway (G4 (purple)). Defects in the proteins implicated in the transport of several metabolites, such as glucose or Fe2+, throughout to plasm or mitochondrial membrane cause channelopathies, marked in green (G5). The mechanisms to maintain mitochondrial mass by processes such as fusion-fission proteins, MFN1, and MFN2 (G6) are shown in yellow.
Paper: Coenzyme Q at the Hinge of Health and Metabolic Diseases. Juan Diego Hernández-Camacho, et al. Antioxidants (Basel). 2021 Nov;10(11):1785. PMC8615162, F2
Pathway figure: Coenzyme Q at the Hinge of Health and Metabolic Diseases
